# ZntR regulon

Organism: Shewanella loihica PV-4
Source: RegPrecise 3
Regulator type: Transcription factor
Regulation mode: activator
Size: 2 genes in 1 operons
Method: comparative genomics reconstruction; positions are relative to the first gene's start codon

Regulated operons:
- zntR-PF03773. Site: ACCTTAGATTTAACTCTAAGGT at -66 (score 6.9). Genes: zntR (Shew_3411): Zinc resistance transcriptional regulator, MerR family; PF03773 (Shew_3410): Putative permease of unknown function DUF318.

Biological process: Zinc resistance; Cadmium resistance
Effector: Zinc ion, (Zn2+); Cadmium, ion (Cd2+)
Regulator family: MerR
Regulator locus tag: Shew_3411
Regulog: ZntR - Shewanellaceae
